spo0A regulon
Bacillus subtilis 168, CoryneRegNet 7

Regulator gene: BSU_24220, response regulator, phosphorylated in response to complex YlbF/YmcA/YaaT

Targets (11):
- abrB (BSU_00370), transcriptional regulator for transition state genes (AbrB-SurF): site ATTTTGTCGAATAATGACGAAGAAAAAT, experimental (DBTBS), PMID 2106683, 15687200
- kinC (BSU_14490), two-component sensor potassium-responsive histidine kinase regulating cannibalism and biofilm formation: site ATTATTTGTCGAAGAATGGTACAATAAGTA, experimental (DBTBS), PMID 8002615
Operon starting at BSU_24600
  - sinI (BSU_24600), antagonist of SinR: site ACCATTCGACATCATTCTCGTTTTTTTT, experimental (DBTBS), PMID 11751836
- spo0A (BSU_24220), response regulator, phosphorylated in response to complex YlbF/YmcA/YaaT: site AATTTCATTTTTAGTCGAAAAACAGAGAAAAACAT and AAAAGAAGATTTTTCGACAAATTCA, experimental (DBTBS), PMID 1391039; site TTTGTCGAATGTAA, experimental (DBTBS), PMID 1391039
- spoIIE (BSU_00640), SpoIIAA-phosphate serine phosphatase: site TTTTCATTTTTAGACAACATTCCGGAA and TTTTCATAAACGAATAT and GCAGAAACCGTCGAAGA and CCTTCTTTTGACAAAATCCTA, experimental (DBTBS), PMID 1556084, 15687200
Operon starting at BSU_38500
  - dltA (BSU_38500), D-alanine:D-alanyl-carrier protein ligase subunit: site ATGTGATTGTCGAAAAAACGG, experimental (DBTBS), PMID 7797557
Operon starting at BSU_25300
  - era (BSU_25290), maturation of 16S RNA and assembly of 30S ribosomal subunit GTPase: experimental (DBTBS), PMID 12399511
- kinA (BSU_13990), sporulation-specific ATP-dependent protein histidine kinase: site ATCTGTATATGTCGAAACACG, experimental (DBTBS), PMID 9644251
- spo0F (BSU_37130), two-component response regulator of sporulation initiation: site CAAAAGAGAAAATGCTCAGAAAATGTCGTAAAGTAGAC and TTTGACGAAAATCATAATATTGGGGTGTAAAATGATGAATGAA, experimental (DBTBS), PMID 8483422
Operon starting at BSU_23480
  - spoIIAA (BSU_23470), anti-anti-sigma factor (antagonist of SpoIIAB): site TCATTCCGTCGAAATC and TAGTTTTGTCACGGTGAAG and CGATGGGAGACTGGACAAAATTTAAGTAATTA and TAATTATGCCGAATGACCAC, experimental (DBTBS), PMID 8288522, 15687200
Operon starting at BSU_15310
  - spoIIGA (BSU_15310), protease processing pro-sigma-E: site ATACTTCCTCGACAA and ATTAAGCAGATTTCCC and TTCCTCTCAACATTAATT and AATTGACAGACTTTCCCA, experimental (DBTBS), PMID 8288522, 15687200
